Phenylacetyl-CoA pathway in Pseudomonas putida
Subsystem of Taffi2014 - Extension of metabolic reconstruction of Pseudomonas putida KT2440 with aerobic pathway of PCBs degradation (BioModels MODEL1407250000), a genome-scale metabolic model of Pseudomonas putida. It holds 6 reactions and 13 genes.

1. Phenylacetic acid transport via outer membrane porin (PACtex)
   Phenylacetic acid [extracellular] ⇌ Phenylacetic acid [periplasm]
   Genes: PP_3271
   Evidence: PMID 9600981

2. Phenylacetic acid transport via sodium symport. MSF (PACt3)
   Sodium [periplasm] + Phenylacetic acid [periplasm] ⇌ Sodium [cytoplasm] + Phenylacetic acid [cytoplasm]
   Genes: PP_3272
   Evidence: PMID 9600981

3. phenylacetate-CoA ligase (PACCOALr), EC 6.2.1.30
   ATP + CoA + Phenylacetic acid ⇌ AMP + Phenylacetyl-CoA + Diphosphate  (cytoplasm)
   Genes: PP_3279
   Evidence: PMID 2324116

4. Phenylacetyl-CoA oxygenase/reductase (PHACOAOR)
   H2 + O2 + Phenylacetyl-CoA → 1,2-Dihydroxy-1,2-dihydrophenylacetyl-CoA  (cytoplasm)
   Genes: PP_3274 and PP_3275 and PP_3277 and PP_3278 and PP_3276
   Evidence: PMID 17259607, 12846838

5. 1,2-Dihydroxy-1,2-dihydrophenylacetyl-CoA Hydratase/Isomerase/Ketothiolase complex (DHPACCOAHIT)
   1,2-Dihydroxy-1,2-dihydrophenylacetyl-CoA + CoA + 2 H2O → (3S)-3-Hydroxyadipyl-CoA + Acetyl-CoA + H2 + H+  (cytoplasm)
   Genes: (PP_3280) and (PP_3283) and (PP_3270)
   Evidence: PMID 17259607, 12846838

6. 3-hydroxyadipyl-CoA dehydrogenase (HADPCOADH)
   (3S)-3-Hydroxyadipyl-CoA → H2 + 3-Oxoadipyl-CoA  (cytoplasm)
   Genes: (PP_3284) and (PP_3282)
   Evidence: PMID 17259607, 12846838

Genes: PP_3280, PP_3283, PP_3270, PP_3284, PP_3282, PP_3279, PP_3272, PP_3271, PP_3274, PP_3275, PP_3277, PP_3278, PP_3276